ModelSEED biochemistry: EC 2.3.1 (part 5 of 11)

1278 reactions.

rxn41824 | unnamed reaction | Acetyl-CoA + D-Tryptophan => CoA + H+ | EC 2.3.1.34; MetaCyc D-TRYPTOPHAN-N-ACETYLTRANSFERASE-RXN; not balanced as written (MI:C:-13/H:-13/N:-2/O:-3|CI:1)
rxn01636 | N2-Acetyl-L-ornithine:L-glutamate N-acetyltransferase | L-Glutamate + N-Acetylornithine <=> Ornithine + N-Acetyl-L-glutamate | EC 2.3.1.35; dG'0 0.5 +/- 0.0 kcal/mol (openTECR); KEGG R02282; MetaCyc GLUTAMATE-N-ACETYLTRANSFERASE-RXN; Rhea 15349, 15350, 15351, 15352; also called 2-N-acetyl-L-ornithine:L-glutamate N-acetyltransferase; N-acetyl-L-glutamate synthetase; N-acetylglutamate synthase; N-acetylglutamate synthetase
rxn38121 | GLUTAMATE-N-ACETYLTRANSFERASE-RXN.d | L-Glutamate + N-Acetylornithine <=> Ornithine + N-Acetyl-L-glutamate | EC 2.3.1.35; dG'0 0.5 +/- 0.0 kcal/mol (openTECR); KEGG R02282; MetaCyc GLUTAMATE-N-ACETYLTRANSFERASE-RXN; Rhea 15349, 15350, 15351, 15352; also called 2-N-acetyl-L-ornithine:L-glutamate N-acetyltransferase; N-acetyl-L-glutamate synthetase; N-acetylglutamate synthase; N-acetylglutamate synthetase; obsolete duplicate of rxn01636
rxn02754 | Acetyl-CoA:D-amino-acid N-acetyltransferase | Acetyl-CoA + D-Phenylalanine <=> CoA + H+ + N-Acetyl-D-phenylalanine | EC 2.3.1.36; dG'0 -5.6 +/- 0.5 kcal/mol (eQuilibrator); KEGG R03903
rxn06124 | Acetyl-CoA:D-amino-acid N-acetyltransferase | Acetyl-CoA + D-Amino acid <=> CoA + H+ + N-Acetyl-D-amino acid | EC 2.3.1.36; KEGG R02191
rxn19364 | D-amino acid acetyltransferase | Acetyl-CoA + D-Amino-Acids <=> CoA + H+ + N-Acetyl-D-amino acid | EC 2.3.1.36; MetaCyc D-AMINO-ACID-N-ACETYLTRANSFERASE-RXN; also called D-amino acid-alpha-N-acetyltransferase; D-amino-acid N-acetyltransferase; acetyl-CoA:D-amino-acid N-acetyltransferase
rxn00599 | succinyl-CoA:glycine C-succinyltransferase (decarboxylating) | Glycine + H+ + Succinyl-CoA <=> CoA + CO2 + 5-Aminolevulinate | EC 2.3.1.37; KEGG R00830; MetaCyc 5-AMINOLEVULINIC-ACID-SYNTHASE-RXN; BiGG ALASm, HEM1; Rhea 12921, 12922, 12923, 12924; also called 5-aminolevulinate synthase; 5-aminolevulinate synthetase; 5-aminolevulinic acid synthetase; ALA synthase
rxn00600 | Succinyl-CoA:glycine C-succinyl-transferase(decarboxylating) | Glycine + Succinyl-CoA <=> CoA + 2-Amino-3-oxoadipate | EC 2.3.1.37
rxn01627 | Succinyl-CoA:glycine C-succinyl-transferase(decarboxylating) | H+ + 2-Amino-3-oxoadipate => CO2 + 5-Aminolevulinate | EC 2.3.1.37; dG'0 -3.1 +/- 1.1 kcal/mol (Group contribution)
rxn30135 | 5-aminolevulinate synthase, mitochondrial | Glycine + H+ + Succinyl-CoA <=> CoA + CO2 + 5-Aminolevulinate | EC 2.3.1.37; KEGG R00830; MetaCyc 5-AMINOLEVULINIC-ACID-SYNTHASE-RXN; BiGG ALASm, HEM1; Rhea 12921, 12922, 12923, 12924; also called 5-aminolevulinate synthase; 5-aminolevulinate synthetase; 5-aminolevulinic acid synthetase; ALA synthase; obsolete duplicate of rxn00599
rxn40718 | unnamed reaction | Acetyl-CoA + ACP <=> CoA | EC 2.3.1.38; MetaCyc ACP-S-ACETYLTRANSFER-RXN; not balanced as written (MI:C:-13/H:-24/N:-2/O:-8/P:-1/R:-1/S:-1|CI:2)
rxn05465 | Malonyl-CoA:[acyl-carrier-protein] S-malonyltransferase | H+ + Malonyl-CoA + ACP <=> CoA + Malonyl-acyl-carrierprotein- | EC 2.3.1.39, 2.3.1.85, 2.3.1.86; KEGG R01626; MetaCyc MALONYL-COA-ACP-TRANSACYL-RXN; BiGG FAS1_1, MCOATA, MCOATAm, MCT1; Rhea 41792, 41793, 41794, 41795; also called FabD; MAT; MCAT; Malonyl CoA-acyl carrier protein transacylase
rxn27985 | MALONYL-COA-ACP-TRANSACYL-RXN.d | H+ + Malonyl-CoA + ACP <=> CoA + Malonyl-acyl-carrierprotein- | EC 2.3.1.39, 2.3.1.85, 2.3.1.86; KEGG R01626; MetaCyc MALONYL-COA-ACP-TRANSACYL-RXN; BiGG FAS1_1, MCOATA, MCOATAm, MCT1; Rhea 41792, 41793, 41794, 41795; also called FabD; MAT; MCAT; Malonyl CoA-acyl carrier protein transacylase; obsolete duplicate of rxn05465, rxn30156
rxn30156 | Malonyl CoA-acyl carrier protein transacylase, mitochondrial | H+ + Malonyl-CoA + ACP <=> CoA + Malonyl-acyl-carrierprotein- | EC 2.3.1.39, 2.3.1.85, 2.3.1.86; KEGG R01626; MetaCyc MALONYL-COA-ACP-TRANSACYL-RXN; BiGG FAS1_1, MCOATA, MCOATAm, MCT1; Rhea 41792, 41793, 41794, 41795; also called FabD; MAT; MCAT; Malonyl CoA-acyl carrier protein transacylase; obsolete duplicate of rxn05465, rxn27985
rxn46596 | unnamed reaction | Malonyl-CoA + ACP <=> CoA | EC 2.3.1.39; MetaCyc MALONYL-COA-ACP-TRANSACYL-RXN, RXN-15783; not balanced as written (MI:C:-14/H:-23/N:-2/O:-10/P:-1/R:-1/S:-1|CI:3)
rxn06803 | 2-Acyl-sn-glycero-3-phosphoethanolamine O-acyltransferase | L-1-Lysophosphatidylethanolamine + Acyl-[acyl-carrier protein] <=> Phosphatidylethanolamine + ACP | EC 2.3.1.40; KEGG R04864; not balanced as written (MI:C:9/H:17/N:2/O:7/P:1|CI:-2)
rxn07946 | 2-acyl-glycerophospho-ethanolamine acyltransferase (n-C12:0) | ATP + ddca + 2-Acyl-sn-glycero-3-phosphoethanolamine dodecanoyl <=> PPi + AMP + phosphatidylethanolamine didodecanoyl | EC 2.3.1.40; BiGG 2AGPEAT120
rxn07947 | 2-acyl-glycerophospho-ethanolamine acyltransferase (n-C14:0) | ATP + Myristic acid + 2-Acyl-sn-glycero-3-phosphoethanolamine tetradecanoyl <=> PPi + AMP + phosphatidylethanolamine ditetradecanoyl | EC 2.3.1.40; BiGG 2AGPEAT140
rxn07948 | 2-acyl-glycerophospho-ethanolamine acyltransferase (n-C14:1) | ATP + tetradecenoate + 2-Acyl-sn-glycero-3-phosphoethanolamine tetradec-7-enoyl <=> PPi + AMP + phosphatidylethanolamine ditetradec-7-enoyl | EC 2.3.1.40; BiGG 2AGPEAT141
rxn07949 | 2-acyl-glycerophospho-ethanolamine acyltransferase (n-C16:0) | ATP + Palmitate + 2-Acyl-sn-glycero-3-phosphoethanolamine (n-C16:0) <=> PPi + AMP + phosphatidylethanolamine dihexadecanoyl | EC 2.3.1.40; BiGG 2AGPEAT160
rxn07950 | 2-acyl-glycerophospho-ethanolamine acyltransferase (n-C16:1) | ATP + hexadecenoate + 2-Acyl-sn-glycero-3-phosphoethanolamine hexadec-9-enoyl <=> PPi + AMP + phosphatidylethanolamine dihexadec-9enoyl | EC 2.3.1.40; BiGG 2AGPEAT161
rxn07951 | 2-acyl-glycerophospho-ethanolamine acyltransferase (n-C18:0) | ATP + ocdca + 2-Acyl-sn-glycero-3-phosphoethanolamine (n-C18:0) <=> PPi + AMP + phosphatidylethanolamine dioctadecanoyl | EC 2.3.1.40; BiGG 2AGPEAT180
rxn07952 | 2-acyl-glycerophospho-ethanolamine acyltransferase (n-C18:1) | ATP + octadecenoate + 2-Acyl-sn-glycero-3-phosphoethanolamine octadec-11-enoyl <=> PPi + AMP + phosphatidylethanolamine dioctadec-11-enoyl | EC 2.3.1.40; BiGG 2AGPEAT181
rxn07960 | 2-acyl-glycerophospho-glycerol acyltransferase (n-C12:0) | ATP + ddca + 2-Acyl-sn-glycero-3-phosphoglycerol dodecanoyl <=> PPi + AMP + Phosphatidylglycerol didodecanoyl | EC 2.3.1.40; BiGG 2AGPGAT120
rxn07961 | 2-acyl-glycerophospho-glycerol acyltransferase (n-C14:0) | ATP + Myristic acid + 2-Acyl-sn-glycero-3-phosphoglycerol tetradecanoyl <=> PPi + AMP + Phosphatidylglycerol ditetradecanoyl | EC 2.3.1.40; BiGG 2AGPGAT140
rxn07962 | 2-acyl-glycerophospho-glycerol acyltransferase (n-C14:1) | ATP + tetradecenoate + 2-Acyl-sn-glycero-3-phosphoglycerol tetradec-7-enoyl <=> PPi + AMP + Phosphatidylglycerol ditetradec-7-enoyl | EC 2.3.1.40; BiGG 2AGPGAT141
rxn07963 | 2-acyl-glycerophospho-glycerol acyltransferase (n-C16:0) | ATP + Palmitate + 2-Acyl-sn-glycero-3-phosphoglycerol hexadecanoyl <=> PPi + AMP + Phosphatidylglycerol dihexadecanoyl | EC 2.3.1.40; BiGG 2AGPGAT160
rxn07964 | 2-acyl-glycerophospho-glycerol acyltransferase (n-C16:1) | ATP + hexadecenoate + 2-Acyl-sn-glycero-3-phosphoglycerol hexadec-9-enoyl <=> PPi + AMP + Phosphatidylglycerol dihexadec-9-enoyl | EC 2.3.1.40; BiGG 2AGPGAT161
rxn07965 | 2-acyl-glycerophospho-glycerol acyltransferase (n-C18:0) | ATP + ocdca + 2-Acyl-sn-glycero-3-phosphoglycerol octadecanoyl <=> PPi + AMP + Phosphatidylglycerol dioctadecanoyl | EC 2.3.1.40; BiGG 2AGPGAT180
rxn07966 | 2-acyl-glycerophospho-glycerol acyltransferase (n-C18:1) | ATP + octadecenoate + 2-Acyl-sn-glycero-3-phosphoglycerol octadec-11-enoyl <=> PPi + AMP + Phosphatidylglycerol dioctadec-11-enoyl | EC 2.3.1.40; BiGG 2AGPGAT181
rxn19066 | acyl-[acyl-carrier protein]:O-(2-acyl-sn-glycero-3-phospho)-ethanolamine O-acyltransferase | Acyl-[acyl-carrier protein] + 2-ACYL-GPE <=> ACP + L-1-PHOSPHATIDYL-ETHANOLAMINE | EC 2.3.1.40; MetaCyc ACYLGPEACYLTRANS-RXN; also called acyl-[acyl-carrier protein]:O-(2-acyl-sn-glycero-3-phospho)ethanolamine O-acyltransferase; acyl-[acyl-carrier-protein]-phospholipid O-acyltransferase; not balanced as written (MI:C:9/H:17/N:2/O:7/P:1|CI:-2)
rxn19067 | acyl-[acyl-carrier protein]:O-(2-acyl-sn-glycero-3-phospho)-ethanolamine O-acyltransferase | Acyl-[acyl-carrier protein] + 2-ACYL-GPE <=> ACP + L-1-PHOSPHATIDYL-ETHANOLAMINE | EC 2.3.1.40; MetaCyc ACYLGPEACYLTRANS-RXN; also called acyl-[acyl-carrier protein]:O-(2-acyl-sn-glycero-3-phospho)ethanolamine O-acyltransferase; acyl-[acyl-carrier-protein]-phospholipid O-acyltransferase; not balanced as written (MI:C:9/H:17/N:2/O:7/P:1|CI:-2); obsolete duplicate of rxn19066
rxn06238 | Acyl-[acyl-carrier-protein]:malonyl-[acyl-carrier-protein] C-acyltransferase (decarboxylating) | Malonyl-acyl-carrierprotein- + Acyl-[acyl-carrier protein] <=> CO2 + ACP + 3-Oxoacyl-[acyl-carrier protein] | EC 2.3.1.41; KEGG R02768; MetaCyc 2.3.1.41-RXN; also called 3-ketoacyl-acyl carrier protein synthase; 3-oxoacyl-[acyl-carrier-protein] synthase; 3-oxoacyl:ACP synthase I; Acyl-[acyl-carrier-protein]:malonyl-[acyl-carrier-protein]; not balanced as written (MI:C:-2/H:-4)
rxn07997 | 3-oxoacyl-[acyl-carrier-protein] synthase (n-C12:1) | Malonyl-acyl-carrierprotein- + cis-dec-3-enoyl-[acyl-carrier protein] <=> CO2 + ACP + 3-oxo-cis-dodec-5-enoyl-[acyl-carrier protein] | EC 2.3.1.41; BiGG 3OAS121
rxn07998 | 3-oxoacyl-[acyl-carrier-protein] synthase (n-C14:1) | Malonyl-acyl-carrierprotein- + cis-dodec-5-enoyl-[acyl-carrier protein] <=> CO2 + ACP + 3-oxo-cis-myristol-7-eoyl-[acyl-carrier protein] | EC 2.3.1.41; BiGG 3OAS141
rxn08000 | 3-oxoacyl-[acyl-carrier-protein] synthase (n-C16:1) | Malonyl-acyl-carrierprotein- + Tetradecenoyl-ACP <=> CO2 + ACP + 3-oxo-cis-palm-9-eoyl-[acyl-carrier protein] | EC 2.3.1.41; BiGG 3OAS161
rxn08001 | 3-oxoacyl-[acyl-carrier-protein] synthase (n-C18:0) | Malonyl-acyl-carrierprotein- + Palmitoyl-ACP <=> CO2 + ACP + 3-Oxooctadecanoyl-[acyl-carrier protein] | EC 2.3.1.41; BiGG 3OAS180; not balanced as written (CI:1)
rxn08002 | 3-oxoacyl-[acyl-carrier-protein] synthase (n-C18:1) | Malonyl-acyl-carrierprotein- + Hexadecenoyl-ACP <=> CO2 + ACP + 3-oxo-cis-vacc-11-enoyl-[acyl-carrier protein] | EC 2.3.1.41; BiGG 3OAS181; also called 3-oxoacyl-[acyl-carrier-protein] synthase ((11Z)-n-C18:1)
rxn13666 | b-ketoacyl synthetase (Iso-C13:0) | 6 NADPH + 6 H+ + 3 Malonyl-acyl-carrierprotein- + Iso-C7:0 ACP <=> 3 H2O + 6 NADP + 3 CO2 + 3 ACP + Iso-C13:0 ACP | EC 2.3.1.41; BiGG C130ISN, rxn13666
rxn13667 | b-ketoacyl synthetase (Iso-C14:0) | 8 NADPH + 8 H+ + 4 Malonyl-acyl-carrierprotein- + Iso-C6:0 ACP <=> 4 H2O + 8 NADP + 4 CO2 + 4 ACP + Iso-C14:0 ACP | EC 2.3.1.41; BiGG C140ISN
rxn13668 | b-ketoacyl synthetase (Iso-C15:0) | 8 NADPH + 8 H+ + 4 Malonyl-acyl-carrierprotein- + Iso-C7:0 ACP <=> 4 H2O + 8 NADP + 4 CO2 + 4 ACP + iso-C15:0 ACP | EC 2.3.1.41; BiGG C150ISN
rxn13669 | b-ketoacyl synthetase (C15:0) | 10 NADPH + 10 H+ + 5 Malonyl-acyl-carrierprotein- + Fatty Acid (n-C5:0 ACP) <=> 5 H2O + 10 NADP + 5 CO2 + 5 ACP + pentadecanoyl-ACP (n-C15:0ACP) | EC 2.3.1.41; BiGG C150SN
rxn13671 | b-ketoacyl synthetase (Iso-C16:0) | 10 NADPH + 10 H+ + 5 Malonyl-acyl-carrierprotein- + Iso-C6:0 ACP <=> 5 H2O + 10 NADP + 5 CO2 + 5 ACP + Iso-C16:0 ACP | EC 2.3.1.41; BiGG C160ISN
rxn13672 | b-ketoacyl synthetase (Iso-C17:0) | 10 NADPH + 10 H+ + 5 Malonyl-acyl-carrierprotein- + Iso-C7:0 ACP <=> 5 H2O + 10 NADP + 5 CO2 + 5 ACP + Iso-C17:0 ACP | EC 2.3.1.41; BiGG C170ISN
rxn13673 | b-ketoacyl synthetase (C17:0) | 12 NADPH + 12 H+ + 6 Malonyl-acyl-carrierprotein- + Fatty Acid (n-C5:0 ACP) <=> 6 H2O + 12 NADP + 6 CO2 + 6 ACP + heptadecanoyl-ACP (n-C17:0ACP) | EC 2.3.1.41; BiGG C170SN
rxn13674 | b-ketoacyl synthetase (C17:1) | 13 NADPH + 20 H+ + Propionyl-CoA + 7 Malonyl-acyl-carrierprotein- <=> 7 H2O + 13 NADP + CoA + 7 CO2 + 6 ACP + heptadecenoyl ACP (C17:1ACP) | EC 2.3.1.41; BiGG C171SN; not balanced as written (MI:C:-11/H:-28/N:-2/O:-7/P:-1/R:-1/S:-1/X:1|CI:-5)
rxn13676 | b-ketoacyl synthetase (Iso-C6:0) | 2 NADPH + 3 H+ + Isobutyryl-CoA + Malonyl-acyl-carrierprotein- <=> H2O + 2 NADP + CoA + CO2 + Iso-C6:0 ACP | EC 2.3.1.41; BiGG C60ISN; not balanced as written (MI:C:-11/H:-22/N:-2/O:-7/P:-1/R:-1/S:-1/X:1|CI:1)
rxn13677 | b-ketoacyl synthetase (Iso-C7:0) | 2 NADPH + 3 H+ + Isovaleryl-CoA + Malonyl-acyl-carrierprotein- <=> H2O + 2 NADP + CoA + CO2 + Iso-C7:0 ACP | EC 2.3.1.41; BiGG C70ISN; not balanced as written (MI:C:-11/H:-22/N:-2/O:-7/P:-1/R:-1/S:-1/X:1|CI:1)
rxn17770 | 3-oxoacyl-[acyl-carrier protein] synthase | Malonyl-acyl-carrierprotein- + Saturated-Fatty-Acyl-ACPs <=> CO2 + ACP + 3-Oxoacyl-[acyl-carrier protein] | EC 2.3.1.41; MetaCyc 3-OXOACYL-ACP-SYNTH-RXN; not balanced as written (MI:C:-17/H:-31/N:-3/O:-8/P:-1/R:-1)
rxn17771 | 3-oxoacyl-[acyl-carrier protein] synthase | Malonyl-acyl-carrierprotein- + Saturated-Fatty-Acyl-ACPs <=> CO2 + ACP + 3-Oxoacyl-[acyl-carrier protein] | EC 2.3.1.41; MetaCyc 3-OXOACYL-ACP-SYNTH-RXN; not balanced as written (MI:C:-17/H:-31/N:-3/O:-8/P:-1/R:-1); obsolete duplicate of rxn17770, rxn37966
rxn21008 | RXN-10654.c | 2 H+ + Malonyl-acyl-carrierprotein- + Cis-Delta5-dodecenoyl-ACPs <=> CO2 + ACP + 3-oxo-cis-D7-tetradecenoyl-ACPs | EC 2.3.1.41; MetaCyc RXN-10654; not balanced as written (CI:-2)
rxn21012 | RXN-10658.c | 2 H+ + Malonyl-acyl-carrierprotein- + Cis-Delta7-tetradecenoyl-ACPs <=> CO2 + ACP + 3-oxo-cis-D9-hexadecenoyl-ACPs | EC 2.3.1.41; MetaCyc RXN-10658; not balanced as written (CI:-2)
rxn21860 | RXN-11479.c | Malonyl-acyl-carrierprotein- + Glutaryl-ACP-methyl-esters <=> CO2 + ACP + 3-Ketopimeloyl-ACP-methyl-esters | EC 2.3.1.41; MetaCyc RXN-11479
rxn25647 | 3-oxo-palmitoyl-[acyl-carrier protein] synthase | Malonyl-acyl-carrierprotein- + Myristoyl-ACPs <=> CO2 + 3-oxohexadecanoyl-acp + ACP | EC 2.3.1.41; MetaCyc RXN-9539; BiGG 3OAS160; also called 3-oxoacyl-[acyl-carrier-protein] synthase (n-C16:0)
rxn25648 | 3-oxo-palmitoyl-[acyl-carrier protein] synthase | Malonyl-acyl-carrierprotein- + Myristoyl-ACPs <=> CO2 + 3-oxohexadecanoyl-acp + ACP | EC 2.3.1.41; MetaCyc RXN-9539; BiGG 3OAS160; also called 3-oxoacyl-[acyl-carrier-protein] synthase (n-C16:0); obsolete duplicate of rxn25647, rxn34702, rxn38493
rxn25716 | 3-oxo-stearoyl-[acyl-carrier protein] synthase | 2 H+ + Malonyl-CoA + Palmitoyl-ACP <=> CoA + CO2 + 3-Oxostearoyl-[acp] | EC 2.3.1.41; MetaCyc RXN-9632; not balanced as written (CK|CI:-1)
rxn25717 | 3-oxo-stearoyl-[acyl-carrier protein] synthase | 2 H+ + Malonyl-CoA + Palmitoyl-ACP <=> CoA + CO2 + 3-Oxostearoyl-[acp] | EC 2.3.1.41; MetaCyc RXN-9632; not balanced as written (CI:-1); obsolete duplicate of rxn25716, rxn38500
rxn25737 | 3-oxo-hexanoyl-[acyl-carrier protein] synthase | H+ + Malonyl-CoA + Butyryl-ACP <=> CoA + CO2 + 3-Oxohexanoyl-[acp] | EC 2.3.1.41; MetaCyc RXN-9648
rxn25738 | 3-oxo-octanoyl-[acyl-carrier protein] synthase | 2 H+ + Malonyl-CoA + Hexanoyl-ACP <=> CoA + CO2 + 3-oxooctanoyl-acp | EC 2.3.1.41; MetaCyc RXN-9650; not balanced as written (CI:-1)
rxn25739 | 3-oxo-decanoyl-[acyl-carrier protein] synthase | H+ + Malonyl-CoA + Octanoyl-ACP <=> CoA + CO2 + 3-oxodecanoyl-acp | EC 2.3.1.41; MetaCyc RXN-9651
rxn25740 | 3-oxo-dodecanoyl-[acyl-carrier protein] synthase | H+ + Malonyl-CoA + Decanoyl-ACP <=> CoA + CO2 + 3-oxododecanoyl-acp | EC 2.3.1.41; MetaCyc RXN-9652
rxn25741 | 3-oxo-meristoyl-[acyl-carrier protein] synthase | H+ + Malonyl-CoA + Dodecanoyl-ACP <=> CoA + CO2 + 3-oxotetradecanoyl-acp | EC 2.3.1.41; MetaCyc RXN-9653
rxn25742 | 3-oxo-palmitoyl-[acyl-carrier protein] synthase | H+ + Malonyl-CoA + Myristoyl-ACPs <=> CoA + CO2 + 3-oxohexadecanoyl-acp | EC 2.3.1.41; MetaCyc RXN-9654
rxn26532 | cis-delta19-3-oxo-C38:1-[acyl-carrier protein] synthase | Malonyl-acyl-carrierprotein- + a cis-delta17-C36:1-[acp] <=> CO2 + Holo-ACP-Synthases + a cis-delta19-3-oxo-C38:1-[acp] | EC 2.3.1.41; MetaCyc RXN1G-1003; not balanced as written (CPDFORMERROR)
rxn26556 | cis-delta21-3-oxo-C40:1-[acyl-carrier protein] synthase | Malonyl-acyl-carrierprotein- + a cis-delta19-C38:1-[acp] <=> CO2 + Holo-ACP-Synthases + a cis-delta21-3-oxo-C40:1-[acp] | EC 2.3.1.41; MetaCyc RXN1G-132; not balanced as written (CPDFORMERROR)
rxn26559 | cis-delta11-3-oxo-C30:1-[acyl-carrier protein] synthase | Malonyl-acyl-carrierprotein- + a cis-delta9-C28:1-[acp] <=> CO2 + Holo-ACP-Synthases + a cis-delta11-3-oxo-C30:1-[acp] | EC 2.3.1.41; MetaCyc RXN1G-138; not balanced as written (CPDFORMERROR)
rxn26591 | cis-delta9-3-oxo-C28:1-[acyl-carrier protein] synthase | Malonyl-acyl-carrierprotein- + a cis-delta7-C26:1-[acp] <=> CO2 + Holo-ACP-Synthases + a cis-delta9-3-oxo-C28:1-[acp] | EC 2.3.1.41; MetaCyc RXN1G-218; not balanced as written (CPDFORMERROR)
rxn26593 | cis-delta13-3-oxo-C32:1-[acyl-carrier protein] synthase | Malonyl-acyl-carrierprotein- + a cis-delta11-C30:1-[acp] <=> CO2 + Holo-ACP-Synthases + a cis-delta13-3-oxo-C32:1-[acp] | EC 2.3.1.41; MetaCyc RXN1G-236; not balanced as written (CPDFORMERROR)
rxn26599 | cis-delta5-3-oxo-C24:1-[acyl-carrier protein] synthase | Malonyl-acyl-carrierprotein- + a cis-docos-3-enoyl-[acp] <=> CO2 + Holo-ACP-Synthases + a cis-delta5-3-oxo-C24:1-[acp] | EC 2.3.1.41; MetaCyc RXN1G-26; not balanced as written (CPDFORMERROR)
rxn26619 | cis-delta7-3-oxo-C26:1-[acyl-carrier protein] synthase | Malonyl-acyl-carrierprotein- + a cis-delta5-C24:1-[acp] <=> CO2 + Holo-ACP-Synthases + a cis-delta7-3-oxo-C26:1-[acp] | EC 2.3.1.41; MetaCyc RXN1G-306; not balanced as written (CPDFORMERROR)
rxn26625 | cis-delta15-3-oxo-C34:1-[acyl-carrier protein] synthase | Malonyl-acyl-carrierprotein- + a cis-delta13-C32:1-[acp] <=> CO2 + Holo-ACP-Synthases + a cis-delta15-3-oxo-C34:1-[acp] | EC 2.3.1.41; MetaCyc RXN1G-324; not balanced as written (CPDFORMERROR)
rxn26660 | 3-oxo-behenoyl-[acyl-carrier protein] synthase | Icosanoyl-CoA + Malonyl-acyl-carrierprotein- <=> CoA + CO2 + 3-oxo-behenoyl-ACPs | EC 2.3.1.41; MetaCyc RXN1G-460; not balanced as written (MI:C:3/H:4/N:1/O:1/R:1|CI:2)
rxn26706 | cis-delta17-3-oxo-C36:1-[acyl-carrier protein] synthase | Malonyl-acyl-carrierprotein- + a cis-delta15-C34:1-[acp] <=> CO2 + Holo-ACP-Synthases + a cis-delta17-3-oxo-C36:1-[acp] | EC 2.3.1.41; MetaCyc RXN1G-840; not balanced as written (CPDFORMERROR)
rxn27545 | 3-oxoacyl-[acyl-carrier protein] synthase | Malonyl-acyl-carrierprotein- + Acetyl-ACP <=> CO2 + Acetoacetyl-ACP + All-ACPs | EC 2.3.1.41; not balanced as written (CPDFORMERROR)
rxn27546 | 3-oxoacyl-[acyl-carrier protein] synthase | Malonyl-acyl-carrierprotein- + Acyl-[acyl-carrier protein] + Saturated-Fatty-Acyl-ACPs <=> CO2 + ACP + 3-Oxoacyl-[acyl-carrier protein] | EC 2.3.1.41; not balanced as written (MI:C:-20/H:-35/N:-3/O:-9/P:-1/R:-3/S:-1)
rxn34702 | 3-oxoacyl-[acyl-carrier-protein] synthase (n-C16:0) | Malonyl-acyl-carrierprotein- + Myristoyl-ACPs <=> CO2 + 3-oxohexadecanoyl-acp + ACP | EC 2.3.1.41; MetaCyc RXN-9539; BiGG 3OAS160; also called 3-oxo-palmitoyl-[acyl-carrier protein] synthase; obsolete duplicate of rxn25647, rxn25648, rxn38493
rxn34704 | 3-oxoacyl-[acyl-carrier-protein] synthase ((11Z)-n-C18:1) | Malonyl-acyl-carrierprotein- + Hexadecenoyl-ACP <=> CO2 + ACP + 3-oxo-cis-vacc-11-enoyl-[acyl-carrier protein] | EC 2.3.1.41; BiGG 3OAS181; also called 3-oxoacyl-[acyl-carrier-protein] synthase (n-C18:1); obsolete duplicate of rxn08002
rxn37913 | 2.3.1.41-RXN.e | Malonyl-acyl-carrierprotein- + Acyl-[acyl-carrier protein] <=> CO2 + ACP + 3-Oxoacyl-[acyl-carrier protein] | EC 2.3.1.41; KEGG R02768; MetaCyc 2.3.1.41-RXN; also called 3-ketoacyl-acyl carrier protein synthase; 3-oxoacyl-[acyl-carrier-protein] synthase; 3-oxoacyl:ACP synthase I; Acyl-[acyl-carrier-protein]:malonyl-[acyl-carrier-protein]; not balanced as written (MI:C:-2/H:-4); obsolete duplicate of rxn06238
rxn37966 | 3-oxoacyl-[acyl-carrier protein] synthase | Malonyl-acyl-carrierprotein- + Saturated-Fatty-Acyl-ACPs <=> CO2 + ACP + 3-Oxoacyl-[acyl-carrier protein] | EC 2.3.1.41; MetaCyc 3-OXOACYL-ACP-SYNTH-RXN; not balanced as written (MI:C:-17/H:-31/N:-3/O:-8/P:-1/R:-1); obsolete duplicate of rxn17770, rxn17771
rxn38289 | RXN-10654.e | 2 H+ + Malonyl-acyl-carrierprotein- + Cis-Delta5-dodecenoyl-ACPs <=> CO2 + ACP + 3-oxo-cis-D7-tetradecenoyl-ACPs | EC 2.3.1.41; MetaCyc RXN-10654; not balanced as written (CI:-2); obsolete duplicate of rxn21008
rxn38294 | RXN-10658.e | 2 H+ + Malonyl-acyl-carrierprotein- + Cis-Delta7-tetradecenoyl-ACPs <=> CO2 + ACP + 3-oxo-cis-D9-hexadecenoyl-ACPs | EC 2.3.1.41; MetaCyc RXN-10658; not balanced as written (CI:-2); obsolete duplicate of rxn21012
rxn38335 | RXN-11479.e | Malonyl-acyl-carrierprotein- + Glutaryl-ACP-methyl-esters <=> CO2 + ACP + 3-Ketopimeloyl-ACP-methyl-esters | EC 2.3.1.41; MetaCyc RXN-11479; obsolete duplicate of rxn21860
rxn38493 | 3-oxo-palmitoyl-[acyl-carrier protein] synthase | Malonyl-acyl-carrierprotein- + Myristoyl-ACPs <=> CO2 + 3-oxohexadecanoyl-acp + ACP | EC 2.3.1.41; MetaCyc RXN-9539; BiGG 3OAS160; also called 3-oxoacyl-[acyl-carrier-protein] synthase (n-C16:0); obsolete duplicate of rxn25647, rxn25648, rxn34702
rxn38500 | 3-oxo-stearoyl-[acyl-carrier protein] synthase | 2 H+ + Malonyl-CoA + Palmitoyl-ACP <=> CoA + CO2 + 3-Oxostearoyl-[acp] | EC 2.3.1.41; MetaCyc RXN-9632; not balanced as written (CI:-1); obsolete duplicate of rxn25716, rxn25717
rxn38501 | 3-oxo-hexanoyl-[acyl-carrier protein] synthase | H+ + Malonyl-CoA + Butyryl-ACP <=> CoA + CO2 + 3-Oxohexanoyl-[acp] | EC 2.3.1.41; MetaCyc RXN-9648; obsolete duplicate of rxn25737
rxn38502 | 3-oxo-octanoyl-[acyl-carrier protein] synthase | 2 H+ + Malonyl-CoA + Hexanoyl-ACP <=> CoA + CO2 + 3-oxooctanoyl-acp | EC 2.3.1.41; MetaCyc RXN-9650; not balanced as written (CI:-1); obsolete duplicate of rxn25738
rxn38503 | 3-oxo-decanoyl-[acyl-carrier protein] synthase | H+ + Malonyl-CoA + Octanoyl-ACP <=> CoA + CO2 + 3-oxodecanoyl-acp | EC 2.3.1.41; MetaCyc RXN-9651; obsolete duplicate of rxn25739
rxn38504 | 3-oxo-dodecanoyl-[acyl-carrier protein] synthase | H+ + Malonyl-CoA + Decanoyl-ACP <=> CoA + CO2 + 3-oxododecanoyl-acp | EC 2.3.1.41; MetaCyc RXN-9652; obsolete duplicate of rxn25740
rxn38505 | 3-oxo-meristoyl-[acyl-carrier protein] synthase | H+ + Malonyl-CoA + Dodecanoyl-ACP <=> CoA + CO2 + 3-oxotetradecanoyl-acp | EC 2.3.1.41; MetaCyc RXN-9653; obsolete duplicate of rxn25741
rxn38506 | 3-oxo-palmitoyl-[acyl-carrier protein] synthase | H+ + Malonyl-CoA + Myristoyl-ACPs <=> CoA + CO2 + 3-oxohexadecanoyl-acp | EC 2.3.1.41; MetaCyc RXN-9654; obsolete duplicate of rxn25742
rxn38544 | cis-delta19-3-oxo-C38:1-[acyl-carrier protein] synthase | Malonyl-acyl-carrierprotein- + a cis-delta17-C36:1-[acp] <=> CO2 + Holo-ACP-Synthases + a cis-delta19-3-oxo-C38:1-[acp] | EC 2.3.1.41; MetaCyc RXN1G-1003; not balanced as written (CPDFORMERROR); obsolete duplicate of rxn26532
rxn38557 | cis-delta21-3-oxo-C40:1-[acyl-carrier protein] synthase | Malonyl-acyl-carrierprotein- + a cis-delta19-C38:1-[acp] <=> CO2 + Holo-ACP-Synthases + a cis-delta21-3-oxo-C40:1-[acp] | EC 2.3.1.41; MetaCyc RXN1G-132; not balanced as written (CPDFORMERROR); obsolete duplicate of rxn26556
rxn38559 | cis-delta11-3-oxo-C30:1-[acyl-carrier protein] synthase | Malonyl-acyl-carrierprotein- + a cis-delta9-C28:1-[acp] <=> CO2 + Holo-ACP-Synthases + a cis-delta11-3-oxo-C30:1-[acp] | EC 2.3.1.41; MetaCyc RXN1G-138; not balanced as written (CPDFORMERROR); obsolete duplicate of rxn26559
rxn38584 | cis-delta9-3-oxo-C28:1-[acyl-carrier protein] synthase | Malonyl-acyl-carrierprotein- + a cis-delta7-C26:1-[acp] <=> CO2 + Holo-ACP-Synthases + a cis-delta9-3-oxo-C28:1-[acp] | EC 2.3.1.41; MetaCyc RXN1G-218; not balanced as written (CPDFORMERROR); obsolete duplicate of rxn26591
rxn38585 | cis-delta13-3-oxo-C32:1-[acyl-carrier protein] synthase | Malonyl-acyl-carrierprotein- + a cis-delta11-C30:1-[acp] <=> CO2 + Holo-ACP-Synthases + a cis-delta13-3-oxo-C32:1-[acp] | EC 2.3.1.41; MetaCyc RXN1G-236; not balanced as written (CPDFORMERROR); obsolete duplicate of rxn26593
rxn38593 | cis-delta5-3-oxo-C24:1-[acyl-carrier protein] synthase | Malonyl-acyl-carrierprotein- + a cis-docos-3-enoyl-[acp] <=> CO2 + Holo-ACP-Synthases + a cis-delta5-3-oxo-C24:1-[acp] | EC 2.3.1.41; MetaCyc RXN1G-26; not balanced as written (CPDFORMERROR); obsolete duplicate of rxn26599
rxn38606 | cis-delta7-3-oxo-C26:1-[acyl-carrier protein] synthase | Malonyl-acyl-carrierprotein- + a cis-delta5-C24:1-[acp] <=> CO2 + Holo-ACP-Synthases + a cis-delta7-3-oxo-C26:1-[acp] | EC 2.3.1.41; MetaCyc RXN1G-306; not balanced as written (CPDFORMERROR); obsolete duplicate of rxn26619
rxn38607 | cis-delta15-3-oxo-C34:1-[acyl-carrier protein] synthase | Malonyl-acyl-carrierprotein- + a cis-delta13-C32:1-[acp] <=> CO2 + Holo-ACP-Synthases + a cis-delta15-3-oxo-C34:1-[acp] | EC 2.3.1.41; MetaCyc RXN1G-324; not balanced as written (CPDFORMERROR); obsolete duplicate of rxn26625
rxn38629 | 3-oxo-behenoyl-[acyl-carrier protein] synthase | Malonyl-acyl-carrierprotein- + arachidoyl-CoA <=> CoA + CO2 + 3-oxo-behenoyl-ACPs | EC 2.3.1.41; not balanced as written (MI:C:3/H:4/N:1/O:1/R:1|CI:2)
rxn38655 | cis-delta17-3-oxo-C36:1-[acyl-carrier protein] synthase | Malonyl-acyl-carrierprotein- + a cis-delta15-C34:1-[acp] <=> CO2 + Holo-ACP-Synthases + a cis-delta17-3-oxo-C36:1-[acp] | EC 2.3.1.41; MetaCyc RXN1G-840; not balanced as written (CPDFORMERROR); obsolete duplicate of rxn26706
rxn05919 | Acyl-CoA:glycerone-phosphate O-acyltransferase | Glycerone-phosphate + Acyl-CoA <=> CoA + Acylglycerone phosphate | EC 2.3.1.42; KEGG R01013; BiGG GPT2_2, SCT1_2; also called Dihydroxyacetone phosphate acyltransferase 2
rxn17472 | glycerone-phosphate O-acyltransferase | Glycerone-phosphate + ACYL-COA <=> CoA + CPD-415 | EC 2.3.1.42; MetaCyc 2.3.1.42-RXN; also called acyl-CoA:glycerone-phosphate O-acyltransferase; dihydroxyacetone phosphate acyltransferase; not balanced as written (MI:C:12/H:24)
rxn42021 | unnamed reaction | Glycerone-phosphate + cis-octadec-9-enoyl-coa <=> CoA + Oleoylglycerone phosphate | EC 2.3.1.42; dG'0 -0.9 +/- 0.6 kcal/mol (eQuilibrator); MetaCyc RXN-15044
rxn06098 | Phosphatidylcholine:sterol O-acyltransferase | Sterol + Lecithin <=> 2-Lysolecithin + Steryl ester | EC 2.3.1.43; KEGG R02114
rxn15302 | Phosphatidylcholine:sterol O-acyltransferase | 3beta-Hydroxysterol + Lecithin <=> 2-Lysolecithin + Steryl ester | EC 2.3.1.43; KEGG R02114
rxn17473 | LCAT (lecithin-cholesterol acyltransferase) | Lecithin + Sterols <=> 2-Lysophosphatidylcholines + Steryl-Esters | EC 2.3.1.43; MetaCyc 2.3.1.43-RXN; also called lecithin-cholesterol acyltransferase; lecithin:cholesterol acyltransferase; lysolecithin acyltransferase; phosphatidylcholine-sterol O-acyltransferase
rxn37914 | 2.3.1.43-RXN.e | Lecithin + Sterols <=> Steryl-Esters + 1-Acylglycero-Phosphocholines | EC 2.3.1.43; not balanced as written (CPDFORMERROR)
rxn01318 | Acetyl-CoA:N-acetylneuraminate 4-O-acetyltransferase | Acetyl-CoA + Neu5Ac <=> CoA + N-Acetyl-4-O-acetylneuraminate | EC 2.3.1.44; dG'0 1.5 +/- 0.7 kcal/mol (eQuilibrator); KEGG R01806; MetaCyc 2.3.1.44-RXN; also called N-acetylneuraminate 4-O-acetyltransferase; sialate O-acetyltransferase
rxn15258 | Acetyl-CoA:N-acetylneuraminate 4-O-acetyltransferase | Acetyl-CoA + N-Acetyl-alpha-neuraminate <=> CoA + N-Acetyl-4-O-acetylneuraminate | EC 2.3.1.44; dG'0 1.7 +/- 0.6 kcal/mol (eQuilibrator); KEGG R01806
rxn15259 | Acetyl-CoA:N-acetylneuraminate 4-O-acetyltransferase | Acetyl-CoA + N-Acetyl-beta-neuraminate <=> CoA + N-Acetyl-4-O-acetylneuraminate | EC 2.3.1.44; dG'0 1.7 +/- 0.6 kcal/mol (eQuilibrator); KEGG R01806
rxn17474 | N-acetylneuraminate 4-O-acetyltransferase | Acetyl-CoA + Neu5Ac <=> CoA + N-Acetyl-4-O-acetylneuraminate | EC 2.3.1.44; dG'0 1.5 +/- 0.7 kcal/mol (eQuilibrator); KEGG R01806; MetaCyc 2.3.1.44-RXN; also called Acetyl-CoA:N-acetylneuraminate 4-O-acetyltransferase; acetyl-CoA:N-acetylneuraminate 4-O-acetyltransferase; sialate O-acetyltransferase; obsolete duplicate of rxn01318
rxn01319 | Acetyl-CoA:N-acetylneuraminate 7-O-acetyltransferase | Acetyl-CoA + Neu5Ac <=> CoA + N-Acetyl-7-O-acetylneuraminate | EC 2.3.1.45; dG'0 0.9 +/- 0.7 kcal/mol (eQuilibrator); KEGG R01807; MetaCyc 2.3.1.45-RXN; also called N-acetylneuraminate 7(8)-O-acetyltransferase; N-acetylneuraminate 7,8-O-acetyltransferase; N-acetylneuraminate 7-O(or 9-O)-acetyltransferase; N-acetylneuraminate O7-(or O9-)acetyltransferase
rxn01320 | Acetyl-CoA:N-acetylneuraminate 9-O-acetyltransferase | Acetyl-CoA + Neu5Ac <=> CoA + N-Acetyl-9-O-acetylneuraminate | EC 2.3.1.45; dG'0 -0.1 +/- 0.7 kcal/mol (eQuilibrator); KEGG R01808; MetaCyc RXN-7864; also called N-acetylneuraminate 7(8)-O-acetyltransferase; N-acetylneuraminate 7,8-O-acetyltransferase; N-acetylneuraminate 7-O(or 9-O)-acetyltransferase; N-acetylneuraminate O7-(or O9-)acetyltransferase
rxn15260 | Acetyl-CoA:N-acetylneuraminate 7-O-acetyltransferase | Acetyl-CoA + N-Acetyl-alpha-neuraminate <=> CoA + N-Acetyl-7-O-acetylneuraminate | EC 2.3.1.45; dG'0 1.1 +/- 0.6 kcal/mol (eQuilibrator); KEGG R01807
rxn15261 | Acetyl-CoA:N-acetylneuraminate 7-O-acetyltransferase | Acetyl-CoA + N-Acetyl-beta-neuraminate <=> CoA + N-Acetyl-7-O-acetylneuraminate | EC 2.3.1.45; dG'0 1.1 +/- 0.6 kcal/mol (eQuilibrator); KEGG R01807
rxn15262 | Acetyl-CoA:N-acetylneuraminate 9-O-acetyltransferase | Acetyl-CoA + N-Acetyl-alpha-neuraminate <=> CoA + N-Acetyl-9-O-acetylneuraminate | EC 2.3.1.45; dG'0 0.1 +/- 0.6 kcal/mol (eQuilibrator); KEGG R01808
rxn15263 | Acetyl-CoA:N-acetylneuraminate 9-O-acetyltransferase | Acetyl-CoA + N-Acetyl-beta-neuraminate <=> CoA + N-Acetyl-9-O-acetylneuraminate | EC 2.3.1.45; dG'0 0.1 +/- 0.6 kcal/mol (eQuilibrator); KEGG R01808
rxn17475 | N-acetylneuraminate 7,8-O-acetyltransferase | Acetyl-CoA + Neu5Ac <=> CoA + N-Acetyl-7-O-acetylneuraminate | EC 2.3.1.45; dG'0 0.9 +/- 0.7 kcal/mol (eQuilibrator); KEGG R01807; MetaCyc 2.3.1.45-RXN; also called Acetyl-CoA:N-acetylneuraminate 7-O-acetyltransferase; N-acetylneuraminate 7(8)-O-acetyltransferase; N-acetylneuraminate 7-O(or 9-O)-acetyltransferase; N-acetylneuraminate O7-(or O9-)acetyltransferase; obsolete duplicate of rxn01319
rxn24487 | N-acetylneuraminate 7,8-O-acetyltransferase | Acetyl-CoA + Neu5Ac <=> CoA + N-Acetyl-9-O-acetylneuraminate | EC 2.3.1.45; dG'0 -0.1 +/- 0.7 kcal/mol (eQuilibrator); KEGG R01808; MetaCyc RXN-7864; also called Acetyl-CoA:N-acetylneuraminate 9-O-acetyltransferase; N-acetylneuraminate 7(8)-O-acetyltransferase; N-acetylneuraminate 7-O(or 9-O)-acetyltransferase; N-acetylneuraminate O7-(or O9-)acetyltransferase; obsolete duplicate of rxn01320
rxn01304 | Succinyl-CoA:L-homoserine O-succinyltransferase | Succinyl-CoA + L-Homoserine => CoA + O-Succinyl-L-homoserine | EC 2.3.1.46; KEGG R01777; MetaCyc HOMSUCTRAN-RXN; BiGG HSST, HSSTr; Rhea 22008, 22009, 22010, 22011; also called Homoserine O-Succinyltransferase; homoserine O-succinyltransferase; homoserine O-transsuccinylase; homoserine succinyltransferase
rxn33981 | Homoserine O-Succinyltransferase | Succinyl-CoA + L-Homoserine => CoA + O-Succinyl-L-homoserine | EC 2.3.1.46; KEGG R01777; MetaCyc HOMSUCTRAN-RXN; BiGG HSST, HSSTr; Rhea 22008, 22009, 22010, 22011; also called Succinyl-CoA:L-homoserine O-succinyltransferase; homoserine O-transsuccinylase; homoserine succinyltransferase; succinyl-CoA:L-homoserine O-succinyltransferase; obsolete duplicate of rxn01304
rxn02297 | 6-Carboxyhexanoyl-CoA:L-alanine C-carboxyhexanoyltransferase (decarboxylating) | L-Alanine + H+ + Pimeloyl-CoA <=> CoA + CO2 + 8-Amino-7-oxononanoate | EC 2.3.1.47; KEGG R03210; MetaCyc 7KAPSYN-RXN; BiGG AOXS, AOXSir, AOXSr, U86; Rhea 20712, 20713, 20714, 20715; also called 6-Carboxyhexanoyl-CoA:L-alanine C-carboxyhexanoyltransferase; 7-keto-8-aminopelargonic acid synthetase; 7-keto-8-aminopelargonic synthetase; 8-amino-7-oxononanoate synthase
rxn21864 | RXN-11484.c | L-Alanine + H+ + Pimelyl-[acyl-carrier protein] <=> CO2 + 8-Amino-7-oxononanoate + ACP | EC 2.3.1.47; KEGG R10124; MetaCyc RXN-11484; also called pimeloyl-[acyl-carrier protein]:L-alanine C-pimeloyltransferase (decarboxylating); not balanced as written (MI:C:11/H:20/N:2/O:7/P:1|CI:-3)
rxn06410 | Acetyl-CoA:histone acetyltransferase | Acetyl-CoA + Histone <=> CoA + Acetylhistone | EC 2.3.1.48; not balanced as written (MI:C:-2/H:-2/O:-1)
rxn11984 | Acetyl-CoA:histone acetyltransferase | Acetyl-CoA + Histone-L-lysine <=> CoA + H+ + Acetylhistone | EC 2.3.1.48; KEGG R03552